ldb3a (ZFIN:ZDB-GENE-040121-6)
Organism: Danio rerio
Type: Gene Ontology causal activity model

Annotated activities:
- ldb3a acts causally upstream of or within skeletal muscle tissue development [PMID 25866181]
- ldb3a acts causally upstream of or within somitogenesis [PMID 16982050]
- ldb3a acts causally upstream of or within heart development [PMID 16982050]
- ldb3a acts causally upstream of or within locomotory behavior [PMID 25866181]